Possible Homo sapiens genes, matched automatically to the figure's text: CYP2C19, CYP2A6, CYP3A4, CYP1A2, UGT2B7, UGT2B4, UGT1A9

Caption: The proposed metabolic pathway of cryptotanshinone in HLMs.
Paper: Charactering the metabolism of cryptotanshinone by human P450 enzymes and uridine diphosphate glucuronosyltransferases in vitro. Jin Zeng, et al. Acta Pharmacol Sin. 2018 Aug;39(8):1393-1404. PMC6289345, F5
Pathway figure: The proposed metabolic pathway of cryptotanshinone in HLMs
